SPT3 (SGD:S000002800)
Organism: Saccharomyces cerevisiae S288C
Type: Gene Ontology causal activity model

Annotated activities:
- SPT3 acts in invasive growth in response to glucose limitation [direct assay: PMID 12072450]
- SPT3 acts in transcription by RNA polymerase II [mutant phenotype: PMID 12370284]
- SPT3 acts in chromatin organization [direct assay: PMID 9674426]
- SPT3 acts in pseudohyphal growth [direct assay: PMID 12072450]
- SPT3 has transcription coregulator activity [direct assay: PMID 11485989]
Other statements:
- SPT3 (located in cytosol) [direct assay: PMID 22932476]
- SPT3 (located in nucleus) [direct assay: PMID 22932476]
- SPT3 (part of SAGA complex) [direct assay: PMID 9224714]
- SPT3 (part of SLIK (SAGA-like) complex) [direct assay: PMID 12446794]